3-[(5-aminopentyl)hydroxycarbamoyl] propanoate (cpd23157) in ModelSEED biochemistry

formula C9H18N2O4, charge 0, mass 218.0; SMILES [NH3+]CCCCCN(O)C(=O)CCC(=O)[O-]; InChIKey VUXMGAKZQBQIAH-UHFFFAOYSA-N

Synonyms: N-hydroxy-N-succinylcadaverine

MetaCyc CPD-11955

Formed in:
- Succinyl-CoA + 1-amino-5-hydroxyaminopentane <=> CoA + 3-[(5-aminopentyl)hydroxycarbamoyl] propanoate (rxn21295)
Consumed in:
- ATP + 3 3-[(5-aminopentyl)hydroxycarbamoyl] propanoate <=> H2O + PPi + AMP + H+ + deferrioxamine G (rxn21296)
- ATP + 3 3-[(5-aminopentyl)hydroxycarbamoyl] propanoate <=> H2O + ADP + Phosphate + H+ + deferrioxamine G (rxn21300)
- ATP + 2 3-[(5-aminopentyl)hydroxycarbamoyl] propanoate + N-(5-aminopentyl)-N-hydroxyacetamide <=> H2O + PPi + AMP + H+ + Deferoxamine (rxn21301)
- ATP + 2 3-[(5-aminopentyl)hydroxycarbamoyl] propanoate <=> PPi + AMP + H+ + pre-bisucaberin (rxn21314)